Pathway: fatty acid biosynthesis
Organism: Mycobacterium tuberculosis (strain ATCC 25177 / H37Ra)

Class: Lipid metabolism

Member: Mycobacterial beta-ketoacyl-[acyl-carrier-protein] synthase III, gene fabH (MRA_0540), UniProt A5TZR3, EC 2.3.1.301
  dodecanoyl-CoA + malonyl-[ACP] + H(+) => 3-oxotetradecanoyl-[ACP] + CO2 + CoA [RHEA:43640]
  Location: Cytoplasm
  Evidence for the pathway: by sequence model
